EC 2.4.1.276: zeaxanthin glucosyltransferase (BRENDA)
Reaction: 2 UDP-glucose + zeaxanthin = 2 UDP + zeaxanthin bis(beta-D-glucoside)
Class: Transferases > Glycosyltransferases > Hexosyltransferases
Synonyms: crtX
KEGG pathways: Biosynthesis of secondary metabolites; Carotenoid biosynthesis
MetaCyc pathways: zeaxanthin-beta-D-diglucoside biosynthesis

Protein:
- crtX (L0BH17); Pantoea agglomerans [Sun 2014]
- crtX (P21686); Pantoea ananatis [Osawa 2011, Choi 2013]
- crtX (Q01330); Pseudescherichia vulneris [Hundle 1992]
- E6Y470; Paracoccus haeundaensis [Seo 2009]

Reaction and mechanism:
- 2 UDP-glucose + zeaxanthin = 2 UDP + zeaxanthin bis(beta-D-glucoside) (binding of zeaxanthin is the rate-limiting step for the reaction sequence. The monoglucoside, as an intermediate, never reaches very high levels compared with zeaxanthin); Pseudescherichia vulneris [Hundle 1992]

Substrates and products:
- zeaxanthin + 2 UDP-D-glucose -> zeaxanthin 3,3'-bis(beta-D-glucoside) + 2 UDP; Pantoea ananatis [Choi 2013]
- zeaxanthin + 2 UDP-D-glucose -> zeaxanthin bis(beta-D-glucoside) + 2 UDP; Paracoccus haeundaensis, Pseudescherichia vulneris [Seo 2009, Hundle 1992]
- zeaxanthin + UDP-D-glucose + UDP-quinovose -> 3-beta-glucosyl-3'-beta-quinovosyl zeaxanthin + 2 UDP (quinovose i.e. 6-deoxy-D-glucose); Pantoea ananatis [Choi 2013]

Localisation:
- membrane (weakly membrane-associated, without apparent membrane-spanning regions); Pseudescherichia vulneris [Hundle 1992]

Subunits:
- x * 45000, SDS-PAGE; Pseudescherichia vulneris [Hundle 1992]
- x * 46798, calculated, x * 46000, SDS-PAGE; Paracoccus haeundaensis [Seo 2009]

Molecular weight:
- 45000 Da (x * 45000, SDS-PAGE); Pseudescherichia vulneris [Hundle 1992]
- 46000 Da (x * 46798, calculated, x * 46000, SDS-PAGE); Paracoccus haeundaensis [Seo 2009]
- 46798 Da (x * 46798, calculated, x * 46000, SDS-PAGE); Paracoccus haeundaensis [Seo 2009]

pH optimum:
- 7-7.5; Pseudescherichia vulneris [Hundle 1992]

Temperature optimum:
- 32-37 °C; Pseudescherichia vulneris [Hundle 1992]

Cloning:
- expression in Escherichia coli; Paracoccus haeundaensis, Pseudescherichia vulneris [Seo 2009, Hundle 1992]

Application:
- synthesis (Escherichia coli cells that express the full six carotenoid biosynthesis genes (crtE, crtB, crtI, crtY, crtZ, and crtX) of the bacterium Pantoea ananatis synthesizes zeaxanthin 3,3'-beta-D-diglucoside and 3-beta-glucosyl-3'-beta-quinovosyl zeaxanthin. The singlet oxygen-quenching activity of zeaxanthin 3,3'-beta-D-diglucoside is superior to that of zeaxanthin); Pantoea ananatis [Choi 2013]
- synthesis (Escherichia coli strain CAR001 carries the crtEXYIB operon of Enterobacter agglomerans to produce beta-carotene. Deletion of genes encoding zeaxanthin glucosyltransferase (crtX) and lycopene beta-cyclase (crtY) from the operon leads to production of 10.5 mg lycopene/l. Further optimization results in a strain producing 3.52 g lycopene/l in fed-batch fermentation); Pantoea agglomerans [Sun 2014]
- synthesis (biosynthesis of zeaxanthin diglucoside is obtained when the gene crtX is co-transformed into Escherichia coli containing the plasmids carrying crtE, crtB, crtI, crtY, and crtZ genes required for zeaxanthin beta-D-diglucoside biosynthesis); Paracoccus haeundaensis [Seo 2009]
- synthesis (production of rare beta-carotene-modified carotenoids possessing 2-O, 2-H or 2-glucosyl and/or 3-O, 3-H or 3-glucosyl functionalities in their beta-ionone rings using a recombinant Escherichia coli approach, involving expression of carotenoid biosynthesis genes crtE, crtB, crtI, crtY, crtZ, crtX and crtG. From the cells of the recombinant Escherichia coli, caloxanthin i.e. (beta,beta-carotene-2,3,2',3'-tetrol)-3'-beta-D-glucose, zeaxanthin i.e. (beta,beta-carotene-3,3'-diol) 3,3'-beta-D-diglucoside, and nostoxanthin i.e. (beta,beta-carotene-2,3,3'-triol) are isolated and identified. Caloxanthin 3'-beta-D-glucoside displays potent 1O2 quenching activity); Pantoea ananatis [Osawa 2011]

Names used:
- crtX; Paracoccus haeundaensis, Pantoea ananatis, Pseudescherichia vulneris, Pantoea agglomerans [Seo 2009, Osawa 2011, Hundle 1992, Choi 2013, Sun 2014]

References:
[Seo 2009] Seo, Y.B.; Choi, S.S.; Nam, S.W.; Lee, J.H.; Kim, Y.T. Cloning and characterization of the zeaxanthin glucosyltransferase gene (crtX) from the astaxanthin-producing marine bacterium, Paracoccus haeundaensis (2009), J. Microbiol. Biotechnol., 19, 1542-1546.
[Osawa 2011] Osawa, A.; Harada, H.; Choi, S.; Misawa, N.; Shindo, K. Production of caloxanthin 3'-beta-D-glucoside, zeaxanthin 3,3'-beta-D-diglucoside, and nostoxanthin in a recombinant Escherichia coli expressing system harboring seven carotenoid biosynthesis genes, including crtX and crtG (2011), Phytochemistry, 72, 711-716.
[Hundle 1992] Hundle, B.S.; OBrien, D.A.; Alberti, M.; Beyer, P.; Hearst, J.E. Functional expression of zeaxanthin glucosyltransferase from Erwinia herbicola and a proposed uridine diphosphate binding site (1992), Proc. Natl. Acad. Sci. USA, 89, 9321-9325.
[Choi 2013] Choi, S.K.; Osawa, A.; Maoka, T.; Hattan, J.; Ito, K.; Uchiyama, A.; Suzuki, M.; Shindo, K.; Misawa, N. 3-beta-Glucosyl-3'-beta-quinovosyl zeaxanthin, a novel carotenoid glycoside synthesized by Escherichia coli cells expressing the Pantoea ananatis carotenoid biosynthesis gene cluster (2013), Appl. Microbiol. Biotechnol., 97, 8479-8486.
[Sun 2014] Sun, T.; Miao, L.; Li, Q.; Dai, G.; Lu, F.; Liu, T.; Zhang, X.; Ma, Y. Production of lycopene by metabolically-engineered Escherichia coli (2014), Biotechnol. Lett., 36, 1515-1522.